phenylethanol biosynthesis

Organisms with evidence: Petunia x hybrida, Rosa hybrid cultivar, Rosales, Solanum lycopersicum
Source: MetaCyc

Reaction steps:
1. L-phenylalanine + H+ => 2-phenylethylamine + CO2 (EC 4.1.1.28, 4.1.1.53; PHENYLALANINE-DECARBOXYLASE-RXN)
   enzyme: phenylalanine decarboxylase [Solanum lycopersicum], encoded by AADC2 (Q1KSC4)
   enzyme: aromatic amino acid decarboxylase [Solanum lycopersicum], encoded by AADC1A (Q1KSC6), AADC1B (Q1KSC5)
   enzyme: L-phenylalanine decarboxylase [Rattus norvegicus], encoded by Ddc (P14173)
2. 2-phenylethylamine + oxygen + H2O => phenylacetaldehyde + ammonium + hydrogen peroxide (EC 1.4.3.21, 1.4.3.4; RXN-10817)
   enzyme: phenylethylamine oxidase [Homo sapiens], encoded by MAOB (P27338); cofactors: FAD
3. H+ + L-phenylalanine + oxygen + H2O => phenylacetaldehyde + ammonium + hydrogen peroxide + CO2 (EC 4.1.1.109; RXN-8990)
   enzyme: PLP-dependent decarboxylase [Rosa hybrid cultivar], encoded by AADC (A6BM85); cofactors: pyridoxal 5'-phosphate
   enzyme: phenylacetaldehyde synthase [Petunia x hybrida], encoded by PAAS (Q0ZQX0); cofactors: pyridoxal 5'-phosphate
   enzyme: phenylacetaldehyde synthase [Rosa hybrid cultivar], encoded by PAAS (Q0ZS27); cofactors: pyridoxal 5'-phosphate
4. H+ + phenylacetaldehyde + NADH <=> 2-phenylethanol + NAD+ (EC 1.1.1.1; RXN-7700)
   enzyme: 2-phenylethanol dehydrogenase [Saccharomyces cerevisiae], encoded by ADH5 (YBR145W), ADH1 (YOL086C), ADH3 (YMR083W), ADH4 (YGL256W)
   enzyme: 2-phenylethanol:NAD+ oxidoreductase [Saccharomyces cerevisiae], encoded by SFA1 (YDL168W)
   enzyme: phenylacetaldehyde reductase, gene not recorded
   enzyme: 2-phenylethanol oxidoreductase [Saccharomyces cerevisiae], encoded by ADH2 (YMR303C)
   follows step 2
5. phenylacetaldehyde + NADPH + H+ => 2-phenylethanol + NADP+ (EC 1.1.1.-; RXN-13536)
   enzyme: phenylacetaldehyde reductase, gene not recorded
   enzyme: phenylacetaldehyde reductase [Solanum lycopersicum], encoded by LePAR1 (A6N6K7), LePAR2 (A6N6K8)
   follows step 2, 3

Genes (15): AADC2, AADC1A, AADC1B, Ddc, MAOB, AADC, PAAS, ADH5, SFA1, ADH1, ADH3, ADH2, ADH4, LePAR1, LePAR2

Identifier: PWY-5751
Synonyms: phenyacetaldehyde biosynthesis; phenylacetaldehyde and phenylethanol biosynthesis
Pathway class: Aromatic Compound Biosynthesis; Phenylpropanoid Derivative Biosynthesis
Expected taxonomic range: Viridiplantae; cellular organisms
References: PMID 16766535, 16469917, 17928708, 16698923, 17644147, 10799553

Summary:
Plant volatiles contribute to aroma, flavor and scents of plants. [PMID 16469917]. They are produced by the terminal branches of primary metabolic pathways. A single reaction and enzyme can convert a primary metabolite into a volatile compound. phenylacetaldehyde and 2-phenylethanol are two such aroma volatiles derived from phenylalanine [PMID 16698923]. Both compounds have pleasant fruity, floral smells and are major contributors of scent in many flowers. phenylacetaldehyde is the major scent volatile of hyacinth and lilac. 2-phenylethanol is the major aroma volatile associated with roses [PMID 17644147]. In tomato, both these compounds are a big impact on the fruit's flavor and the rapid interconversion of phenylacetaldehyde to 2-phenylethanol in vivo has been demonstrated [PMID 16698923]. They also act as powerful insect attractants and each attracts different sets of pollinating and predatory insects.

While the biosynthetic route of 2-phenylethanol production via 2-phenylethylamine and phenylacetaldehyde has experimental support [PMID 16698923] [PMID 16766535] [PMID 17928708] the proposed route via (E)-phenylacetaldehyde oxime so far lacks identified enzymes and genes in the Solanecea or other plants. However, a corresponding protein converting L-phenylalanine into (E)-phenylacetaldehyde oxime has been identified and characterized in Arabidopsis [PMID 10799553] and the formation of (E)-phenylacetaldehyde oxime has also been reported in rose [Hayashi04]. In addition the fast conversion of (Z)-phenylacetaldehyde oxime into 2-phenylethanol was observed in rose petals emphasizing the possible occurrence of this metabolic pathway in plants [PMID 17928708].

Despite the multiple roles these compounds play, little is known about their biosynthesis in plants. In yeast, 2-phenylethanol is produced from phenylalanine via phenylpyruvate and phenylacetaldehyde [PMID 17928708]. In petunia and tomato, the biosynthesis of 2-phenylethanol appears to have evolved into distinct pathways. The tomato enzymes catalyze the simple conversion of phenylalanine to 2-phenylethylamine, whereas the petunia enzyme is a complex one and catalyzes the efficient coupling of phenylalanine decarboxylation to oxidation, generating phenylacetaldehyde, ammonia, hydrogen peroxide and CO2 in stoichiometric amounts [PMID 16766535].
